Inhibition of acetylcholinesterase (AChE) leading to arrhythmias
Adverse outcome pathway 559, AOP-Wiki. Short name: Inhibition of acetylcholinesterase (AChE),  arrhythmias

Abstract:
Inhibition of acetylcholinesterase (AChE) can lead to arrhythmias by disrupting parasympathetic regulation of cardiac activity. AChE normally terminates the action of acetylcholine (ACh) at muscarinic M2 receptors in the heart, maintaining a balance in autonomic control. Inhibition of AChE, such as in organophosphate poisoning or carbamate toxicity, results in excessive ACh accumulation, causing prolonged parasympathetic stimulation. This leads to bradyarrhythmias, including sinus bradycardia, atrioventricular (AV) block, and in severe cases, asystole. Excessive vagal stimulation also contributes to electrical instability through early and delayed afterdepolarizations, increasing the risk of polymorphic ventricular tachycardia, such as Torsades de Pointes (TdP), and ventricular fibrillation (VF). Additionally, autonomic imbalance caused by prolonged parasympathetic overdrive may predispose to alternating bradyarrhythmias and tachyarrhythmias. Clinical scenarios such as organophosphate poisoning and the therapeutic use of cholinesterase inhibitors in myasthenia gravis or Alzheimer’s disease illustrate the potential cardiac effects of AChE inhibition. While mild bradycardia is manageable in controlled settings, severe AChE inhibition can cause life-threatening arrhythmias, emphasizing the importance of understanding these mechanisms for effective management of AChE-related cardiac dysfunction.

Events in order:
1. Molecular initiating event: Acetylcholinesterase (AchE) Inhibition [cellular level]
2. Key event: Increased Muscarinic Acetylcholine Receptors [molecular level]
3. Key event: Altered, Action Potential [cellular level]
4. Key event: Increased delay in heart electrical conduction [organ level]
5. Adverse outcome: Occurrence, cardiac arrhythmia [organ level]

Causal links:
- Acetylcholinesterase (AchE) Inhibition -> Increased Muscarinic Acetylcholine Receptors (adjacent, evidence high, quantitative understanding high)
- Increased Muscarinic Acetylcholine Receptors -> Altered, Action Potential (adjacent, evidence high, quantitative understanding high)
- Altered, Action Potential -> Increased delay in heart electrical conduction (adjacent, evidence high, quantitative understanding moderate)
- Increased delay in heart electrical conduction -> Occurrence, cardiac arrhythmia (adjacent, evidence high, quantitative understanding low)

Prototypical stressors: Donepezil; Neostigmine; Pyridostigmine; Parathion (CAS 56-38-2); Malathion (CAS 121-75-5); Chlorpyrifos (CAS 2921-88-2); Diazinon; Sarin; Tabun; Carbaryl; Aldicarb; Physostigmine; Ciprofloxacin (CAS 85721-33-1); Carbofuran; Pilocarpine; Bethanechol

Taxa (evidence): human and other cells in culture (high), Rattus norvegicus (high), dogs (high), Sus scrofa (moderate), zebrafish (moderate), Insecta sp. BOLD:AAN5199 (moderate)
Life stages: Not Otherwise Specified (moderate)
Sex: Mixed (moderate)

Background:
AOP: Inhibition of Acetylcholinesterase (AChE) Leading to Arrhythmias provides a mechanistic framework linking the disruption of acetylcholine (ACh) regulation at synapses to the development of cardiac arrhythmias. AChE is a critical enzyme responsible for breaking down ACh, a neurotransmitter that mediates parasympathetic signaling in the autonomic nervous system. When AChE is inhibited, ACh accumulates excessively at synaptic junctions, particularly within the cardiac parasympathetic system, leading to overstimulation of muscarinic acetylcholine receptors (M2 receptors) in the heart. The overstimulation of M2 receptors triggers potassium efflux through G-protein-coupled inwardly rectifying potassium channels (IK,ACh), resulting in hyperpolarization of cardiac cells. This disrupts the normal electrical activity of the heart by prolonging or destabilizing cardiac action potentials. The altered electrical signaling can cause conduction delays, reentrant circuits, and early afterdepolarizations (EADs), which ultimately manifest as bradyarrhythmias, tachyarrhythmias, or fibrillation. This AOP has applications in regulatory toxicology, where it can be used to screen for cardiotoxic effects of environmental toxins and pharmaceuticals, and in therapeutic development, where targeting intermediate key events (e.g., using muscarinic receptor antagonists) can help mitigate arrhythmias. It also provides a framework for assessing combined risks from multiple stressors affecting AChE activity or parasympathetic signaling.

Development strategy:
1. Problem Formulation
Objective
To describe the mechanistic progression from AChE inhibition to arrhythmias.
To identify key events (KEs), key event relationships (KERs), and modulating factors influencing this pathway.
To enable applications in toxicology, pharmacology, and therapeutic development.
Relevance
AChE inhibitors, such as organophosphates and carbamates, are widely used pesticides and chemical warfare agents, posing risks of cardiac arrhythmias.
Therapeutic agents like donepezil for Alzheimer's disease also inhibit AChE and may induce adverse cardiac effects.
2. Identification of Key Events (KEs)
The pathway begins with the Molecular Initiating Event (MIE) of AChE inhibition and progresses through several KEs to the adverse outcome (AO):
MIE: Inhibition of AChE
Prevents the breakdown of acetylcholine (ACh), leading to its accumulation at synaptic junctions.
KE1: Increased ACh Levels
Accumulated ACh overstimulates parasympathetic signaling.
KE2: Overactivation of Muscarinic Receptors
Activation of M2 receptors in the heart disrupts ionic balance and electrical signaling.
KE3: Altered Cardiac Action Potential
Hyperpolarization and increased potassium efflux through IK,ACh channels impair excitation-contraction coupling.
KE4: Prolonged atrioventricular (AV) conduction time
Conduction blocks and reentrant circuits emerge, causing electrical instability.
AO: Arrhythmias
Sustained electrical instability leads to bradyarrhythmias, tachyarrhythmias, or fibrillation.
3. Evidence Collection and Screening
Data Sources
In Vitro Studies:
Cardiac cell models assessing ACh accumulation, muscarinic receptor activation, and ionic currents.
In Vivo Studies:
Animal models exposed to AChE inhibitors to monitor cardiac electrophysiology and arrhythmic patterns.
Clinical Data:
Observations of arrhythmias in patients exposed to pesticides or receiving therapeutic AChE inhibitors.
Computational Models:
Simulations of parasympathetic signaling and cardiac action potential dynamics.
Screening Criteria
Relevance: Data must address the MIE or KEs in the pathway.
Quality: Prioritize studies with robust experimental designs and reproducibility.
Consistency: Focus on findings that align with the proposed mechanistic progression.
4. Validation and Refinement
Validate the AOP using experimental, computational, and clinical data.
Refine KERs and quantitative models based on emerging evidence.

Evidence for chemical initiation (Acetylcholinesterase (AchE) Inhibition):
- Organophosphate and carbamate insecticides are prototypical AChE inhibitors. The OP and carbamate pesticides were synthesized specifically to act as inhibitors of AChE, with OPs developed from early nerve agents (e.g., sarin) and carbamate pesticides based on the natural plant alkaloid physostigmine (Ecobichon 2001).
- A positive and significant correlation between the log of the Eserine IC50 (in vitro) for AChE inhibition and the log Km value for the AChE in the fish and crustacea species has been reported, explaining 92% of the variation in enzyme inhibition (Monserrat and Bianchini, 2001). Similar success was found in relating the rate constants for inhibition of AChE in housefly and the pseudo first-order hydrolysis rate constant for active forms of OPs (Fukuto 1990).
- The open literature includes many studies on vertebrate and invertebrate species that demonstrate a clear dependence of AChE activity on the dose or concentration of the substance with increased concentrations leading to an increase in the inhibition of AChE (e.g., fish ( Karen et al., 2001), birds (Hudson et al., 1984 (see dimethoate and disulfoton), Grue and Shipley 1984; and Al-Zubaidy et al., 2011); cladocera (Barata et al., 2004); nematodes (Rajini et al., 2008); rodents (Roberts et al., 1988; and mollusk (Bianco et al., 2011)).
- The open literature includes many studies on vertebrate and invertebrate species that demonstrate a clear relationship between increasing AChE inhibition as duration of exposure increases (e.g., amphibians ( Venturino et al., 2001); fish (Rao 2008; Ferrari et al., 2004); insects (Rose and Sparks 1984); birds (Ludke 1985; Grue and Shipley 1984); annelids (Reddy and Rao 2008); cladocera (Barata et al., 2004)).
- Rao et al. 2008 exposed the estuarine fish Oreochromis mossambicus to a 24 h LC50 concentration of chlorpyrifos and reported that it took 6 hr to reach >40% AChE inhibition and 24 hr to reach 90% AChE inhibition. It took >100 days to recover to normal AChE levels when fish were placed in clean water.
- A time course study of earthworms (Eisenis foetida) exposed to the 48 hr LC50 of profenofos found a significant relationship (between increases in percent inhibition of AChE and increase in time of exposure from 8-48 hrs (Chakra Reddy and Rao 2008).

Overall assessment:
Contents | Evaluation
Biological Plausibility | Strong: Mechanisms linking AChE inhibition to arrhythmias are well-established.
Empirical Evidence | Robust: Consistent support across experimental and clinical studies.
Quantitative Understanding | Moderate: Well-characterized for early events; limited for late-stage effects.
Modulating Factors | Identified: Age, genetics, comorbidities, and stress influence outcomes.
Regulatory Relevance | High: Applicable to toxicology, drug safety, and therapeutic development.

Domain of applicability:
Domain | Description
Taxonomic Relevance | Humans, rodents, and dogs are most relevant; pigs and zebrafish are moderately applicable.
Life Stage | Highly relevant to adults and elderly; moderately applicable to neonates and children.
Sex | Applicable to both sexes, with potential hormonal modulation of outcomes.
Molecular/Cellular Level | Focuses on AChE, M2 muscarinic receptors, and cardiac myocytes.
Stressors | Includes organophosphates, carbamates, therapeutic AChE inhibitors, and physiological vagal activation.

Essentiality of the key events:
Key Event | Essentiality | Evidence
MIE: AChE Inhibition | High | Directly causes ACh accumulation, initiating downstream effects.
KE1: Overactivation of M2 Receptors | High | Necessary for potassium efflux and action potential disruption.
KE2: Altered Cardiac Action Potential | High | Central to the development of conduction blocks and arrhythmic activity.
KE3: Prolonged atrioventricular (AV) conduction time | Moderate-High | Directly leads to arrhythmias but can be modulated by other factors.
AO: Arrhythmias | Endpoint | Result of sustained electrical instability.

Weight of evidence:
Key Event | Biological Plausibility | Evidence Assessment
MIE: AChE Inhibition | Strong | Numerous studies have demonstrated that exposure to AChE inhibitors, such as organophosphates and carbamates, results in dose-dependent increases in ACh levels. Measurement tools such as Ellman’s assay provide reliable quantification of AChE activity.
KE1: Overactivation of M2 Receptors | Strong | Electrophysiological studies in isolated cardiac myocytes demonstrate M2 receptor-mediated activation of inwardly rectifying potassium channels (IK,ACh). Muscarinic agonists mimic the effects of AChE inhibitors, supporting the role of receptor overactivation.
KE2: Altered Cardiac Action Potential | Strong | Patch-clamp recordings show alterations in action potential duration and repolarization under conditions of muscarinic receptor overstimulation. Clinical ECG data from organophosphate poisoning cases reveal bradyarrhythmias and conduction delays.
KE3: Prolonged atrioventricular (AV) conduction time | Moderate | In vivo studies in animal models exposed to organophosphates demonstrate conduction blocks and reentrant arrhythmias. Human clinical reports support associations between AChE inhibitor exposure and conduction disturbances.
AO: Arrhythmias | Strong | Extensive clinical documentation links AChE inhibitor exposure to arrhythmias. Animal studies confirm dose-dependent progression from conduction disturbances to arrhythmias.

Known modulating factors:
Modulating Factor (MF) | Influence or Outcome | KER(s) involved
Age Genetic Variants Electrolyte Imbalances Chemical Interactions | Older individuals are more susceptible to arrhythmias due to reduced cardiac plasticity and slower compensatory responses to parasympathetic overstimulation. Variants in muscarinic receptors or ion channels can affect the sensitivity of key cellular processes, amplifying or reducing responses to AChE inhibitors. Hypokalemia (low potassium) and hypercalcemia (high calcium) exacerbate ionic imbalances caused by AChE inhibition, worsening conduction abnormalities and arrhythmias. Co-administration of β-adrenergic agonists (e.g., isoproterenol) or other parasympathomimetic agents exacerbates the effects of AChE inhibitors. Conversely, muscarinic antagonists (e.g., atropine) can mitigate these effects | Inhibition of AChE → Prolonged atrioventricular (AV) conduction time Increased ACh → Overactivation of Muscarinic Receptors Overactivation of Muscarinic Receptors → Altered Action Potential Overactivation of Muscarinic Receptors → Altered Action Potential Overactivation of Muscarinic Receptors → Altered Action Potential

Quantitative considerations:
MIE: Inhibition of AChE
Quantitative Relationship:
AChE inhibition is directly proportional to the dose of the stressor (e.g., organophosphates, carbamates).
IC50 values for AChE inhibition are well-established for various chemicals, ranging from nanomolar to micromolar concentrations depending on the compound.
Measurement:
AChE activity can be quantified using Ellman’s assay or biosensor-based techniques.
Thresholds:
Substantial ACh accumulation occurs when AChE activity is reduced by >50%.
Time Course:
AChE inhibition is rapid, occurring within minutes to hours following exposure.
KE1: Overactivation of Muscarinic Receptors
Quantitative Relationship:
Muscarinic receptor activation depends on the concentration of ACh. EC50 for M2 receptor activation by ACh is approximately 1 µM.
Overactivation occurs when ACh levels exceed the physiological range (e.g., >10 µM).
Measurement:
Muscarinic receptor activity is assessed using radioligand binding assays or electrophysiological recordings of IK,ACh currents.
Thresholds:
Overactivation of M2 receptors is correlated with prolonged IK,ACh channel opening and increased potassium efflux.
Time Course:
Receptor activation occurs within seconds to minutes after ACh levels rise.
KE2: Altered Cardiac Action Potential
Quantitative Relationship:
The degree of action potential alteration (e.g., prolongation, amplitude reduction) is proportional to M2 receptor activation and potassium efflux through IK,ACh.
Dose-response studies demonstrate significant changes in action potential duration at ACh concentrations >10 µM.
Measurement:
Patch-clamp techniques are used to measure action potential duration (APD) and ionic currents in cardiac myocytes.
ECG analysis provides indirect measurements of action potential changes (e.g., QT prolongation).
Thresholds:
A >20% change in APD is associated with electrical instability.
Time Course:
Action potential alterations manifest within minutes to hours of AChE inhibition.
KE3: Prolonged atrioventricular (AV) conduction time
Quantitative Relationship:
Electrical conduction delays increase with the degree of action potential alteration and ionic imbalance.
Conduction blocks are observed at higher ACh concentrations (>50 µM) or prolonged receptor overstimulation.
Measurement:
ECG analysis detects conduction blocks, PR interval prolongation, and QRS widening.
Thresholds:
Prolonged PR intervals (>200 ms) and QRS widening (>120 ms) are indicative of conduction delays.
Time Course:
Conduction disruptions are observed shortly after action potential changes, often within hours.
AO: Arrhythmias
Quantitative Relationship:
The likelihood of arrhythmias increases with the severity of conduction disruption and action potential instability.
Dose-response studies in animal models link higher AChE inhibitor concentrations with increased incidence of bradyarrhythmias, tachyarrhythmias, or fibrillation.
Measurement:
Arrhythmias are diagnosed using ECG, measuring irregularities in heart rate, rhythm, and intervals (e.g., bradycardia, tachycardia, QT prolongation).
Thresholds:
Severe arrhythmias typically occur when ACh levels are >10-fold above physiological levels.
Time Course:
Arrhythmias can occur within hours of exposure, depending on the dose and stressor.
Key Event or Relationship | Quantitative Relationship | Measurement Tools
MIE: AChE Inhibition | Dose-response (IC50 well-characterized) | Ellman’s assay, LC-MS
KE1: Increased ACh Levels | Linear relationship with AChE inhibition | LC-MS, ELISA
KE2: Overactivation of M2 Receptors | ACh EC50 (~1 µM) for receptor activation | Radioligand binding, IK,ACh
KE3: Altered Cardiac Action Potential | Dose-response for APD changes with ACh >10 µM | Patch-clamp, Electrocardiogram
KE4: Prolonged atrioventricular (AV) conduction time | Conduction blocks proportional to APD changes | Electrocardiogram
AO: Arrhythmias | Incidence correlates with severity of conduction disruptions | Electrocardiogram

Potential applications:
Potential applications of this AOP include hazard identification, chemical screening, and prioritization of AChE inhibitors, as well as preclinical drug safety evaluations. In regulatory toxicology, it can assess the cardiotoxic risks of pesticides and environmental toxins. For therapeutic development, it supports the design of safer cholinesterase inhibitors and post-exposure treatments targeting intermediate key events. Personalized medicine applications include genetic risk stratification and precision therapies for at-risk populations. This AOP framework advances the understanding of how AChE inhibition leads to arrhythmias, with significant implications for toxicology, pharmacology, and regulatory science. It enables predictive risk assessments, therapeutic innovation, and enhanced regulatory decision-making to mitigate the cardiotoxic effects of AChE inhibition.

References:
Taylor P. The cholinesterases. Journal of Biological Chemistry. 1991;266(7):4025–4028.
López-Arrieta JM, Birks J. Donepezil for Alzheimer's disease. Cochrane Database of Systematic Reviews. 2002;(4):CD001190.
Karczmar AG. The mode of action of anticholinesterase agents. Annual Review of Pharmacology. 1967;7:139–160.
Clegg DJ, van Gemert M. Determination of the relative cholinesterase-inhibiting potency of carbamate insecticides. Toxicological Sciences. 1999;51(1):66–70
Bajgar J. Organophosphates/nerve agent poisoning: Mechanism of action, diagnosis, prophylaxis, and treatment. Advances in Clinical Chemistry. 2004;38:151–216
Brock-Utne JG. Bradyarrhythmias: Causes, recognition, and treatment. Journal of Cardiothoracic and Vascular Anesthesia. 2007;21(6):990–996.
Gralinski MR, Diederich DA, Severson D. Cardiotoxicity of organophosphates in rats. Toxicology and Applied Pharmacology. 1996;140(2):356–363.
Bernsten L, Ueda N, Yamanaka T. Muscarinic receptor activation and its role in arrhythmias. American Journal of Physiology-Heart and Circulatory Physiology. 2006;290(5):H2007–H2016.
Costa LG. Current issues in organophosphate toxicology. Clinica Chimica Acta. 2006;366
Cherian AM, Peter JV, Samuel BU, et al. Effectiveness of oximes in the management of organophosphorus poisoning. Clinical Toxicology. 2005;43(4):309–315.
Murray V, Rabergh C, Boman A, et al. Acetylcholinesterase inhibitors and their influence on cardiac autonomic function. Journal of Cardiovascular Pharmacology. 1995;26(Suppl 2):S79–S85.
Silverthorn DU. Human Physiology: An Integrated Approach. 8th Edition. Pearson Education; 2019.
Shen MJ, Zipes DP. Role of the autonomic nervous system in modulating cardiac arrhythmias. Circulation Research. 2014;114(6):1004–1021
Nagy L, Kovacs D, Szilvassy Z, et al. The role of cardiac M2 muscarinic receptors in arrhythmias. Experimental Physiology. 2009;94(9):983–991.
Gandhi PJ, Emani VR, Shah NK. Cholinesterase inhibitors and cardiac complications. Annals of Pharmacotherapy. 2001;35(4):439–442
Rickett DL, Glenn JF, Beers ET. Central respiratory and cardiovascular effects of organophosphate poisoning. Toxicology and Applied Pharmacology. 1986;82(2):190–197.
Hajjo R, Sabbah DA, Bardaweel SK, Tropsha A. Shedding the light on adverse effects of cholinesterase inhibitors used in dementia: A postmarketing surveillance study. Scientific Reports. 2021;11:2399.
Shibata N, Kobayashi M. Acetylcholinesterase inhibitors for the treatment of Alzheimer's disease: Molecular and clinical perspectives. Current Alzheimer Research. 2008;5(4):411–421.
Orr CF, Rowe DB, Halliday GM. An inflammatory review of cholinergic neuroprotection in Parkinson’s disease. Experimental Neurology. 2002;184(Suppl 1):S97–S113
Thiermann H, Szinicz L, Eyer P, et al. Modern strategies in therapy of organophosphate poisoning. Toxicology Letters. 1999;107(1-3):233–239.